sucrose-3-lauroyl-4-isovaleroyl-3'-isovalerate (cpd33243) in ModelSEED biochemistry

formula C34H60O14, charge 0, mass 692.84; SMILES CCCCCCCCCCCC(=O)O[C@@H]1[C@@H](O)[C@@H](O[C@]2(CO)O[C@H](CO)[C@@H](O)[C@@H]2OC(=O)CC(C)C)O[C@H](CO)[C@H]1OC(=O)CC(C)C; InChIKey HZYKVDFNYAKASX-XBKHNYQHSA-N

Synonyms: 3-dodecanoyl-3',4-di(3-methylbutanoyl)sucrose; 3-lauryl-3',4-di(isovaleryl)sucrose

MetaCyc CPD-19047

Formed in:
- Isovaleryl-CoA + sucrose-3-lauroyl-4-isovalerate <=> CoA + sucrose-3-lauroyl-4-isovaleroyl-3'-isovalerate (rxn60518)
- 2-Methylbutyryl-CoA + sucrose-3-lauroyl-4-isovalerate <=> CoA + sucrose-3-lauroyl-4-isovaleroyl-3'-isovalerate (rxn60666)
Consumed in:
- Acetyl-CoA + sucrose-3-lauroyl-4-isovaleroyl-3'-isovalerate <=> CoA + sucrose-2-acetyl-3-lauroyl-4-isovaleroyl-3'-isovalerate (rxn59597)